# meromycolic acid (3R)-3-hydroxyacyl-[acyl-carrier protein] dehydratase HadC
KEGG ortholog K27073
Symbol: hadC
EC: 4.2.1.-

Reactions catalysed
- Ultra-long-chain di-unsaturated (3R)-3-hydroxyacyl-[acyl-carrier protein] <=> Ultra-long-chain di-unsaturated trans-2-enoyl-[acyl-carrier protein] + H2O (R13272)

Pathways
- Mycolic acid biosynthesis (map00074)
- Metabolic pathways (map01100)
- Biosynthesis of secondary metabolites (map01110)

Modules
- Meromycolic acid biosynthesis, initiation and elongation FAS II (KasA and KasB) (M00886)

Functional classification
- KEGG Orthology (KO) > Brite Hierarchies > Protein families: metabolism > Lipid biosynthesis proteins
- Lipid biosynthesis proteins > Fatty acid synthase > Component type

Genes in model organisms
- Mycobacterium tuberculosis H37Rv: hadC

Cross-references
- COG: COG2030

References
- Sacco E et al. The missing piece of the type II fatty acid synthase system from Mycobacterium tuberculosis. Proc Natl Acad Sci U S A 104:14628-33 (2007) PMID:17804795
